Geniposidic acid <=> Asperuloside
KEGG reaction R05900

Equation:
Geniposidic acid <=> Asperuloside

Compounds:
* Asperuloside (C09769, C18H22O11)
* Geniposidic acid (C11673, C16H22O10)

Substrate-product pairs:
* Asperuloside / Geniposidic acid (RC02033)

Pathways:
* Monoterpenoid biosynthesis (map00902)
* Biosynthesis of secondary metabolites (map01110)

Comment:
* unclear reaction
